Organism: Homo sapiens

Regulation collected from pathway and interaction resources:
MAP3K7 (Mitogen-activated protein kinase kinase kinase 7) activates [this gene product] [ACSN, BioGRID, Cui2007, HINT, HPRD, InnateDB, KEGG, KEGG-MEDICUS, Macrophage, SIGNOR, Wang, iPTMnet; PMID 11274345, 12738796, 18855897, 20060931, 21614932, 11460167, 23606331, 10094049, 10702308, 10838074, 12242293, 12482967, 12609980, 12624112, 14633987, 15590691, 15764709, 16893890, 17079228, 17363905, 17363973, 17384642, 19675569, 20932476, 23825189, 21220427, 21902831, 10391247, 11280761, 12620219, 14660645, 15082531, 15125833, 15282297, 16200688, 16603398, 16799562, 17301840, 18264787, 18641653, 18988627, 19161412, 20164171, 21041997, 21133840, 21232017, 22941947, 23331499, 24403530, 24699077, 24958845, 26192618]
MAP3K5 (Mitogen-activated protein kinase kinase kinase 5) activates [this gene product] [ACSN, Cui2007, HINT, HPRD, KEGG, Lit-BM-17, PhosphoSite, Reactome, SIGNOR, Wang, iPTMnet, phosphoELM; PMID 11274345, 12655147, 12738796, 18855897, 21614932, 11689443, 12820963, 15866172, 16142216, 17325029, 20213747, 22095282, 25098452, 25633196, 8974401, 12556535, 15592525, 17462996, 18641653, 19392652, 21133840, 21232017, 23331499, 23850759, 24378531, 26192618]
MAPK14 (Mitogen-activated protein kinase 14) acts on [this gene product] [BioGRID, CancerCellMap, ELM, HINT, HPRD, InnateDB, KEGG, PhosphoPoint, SPIKE; PMID 8622669, 8626699, 26538579, 11279118, 12697810, 17255097, 17255949, 23047924, 27889209, 32707033, 37708276, 9808624, 16342939, 7750576, 16189514]
MAP3K4 (Mitogen-activated protein kinase kinase kinase 4) activates [this gene product] [ACSN, BioGRID, HINT, HPRD, InnateDB, KEGG, Lit-BM-17, SIGNOR, SPIKE, SignaLink3, Wang; PMID 11274345, 12738796, 18855897, 21614932, 17726008, 12052864, 15866172, 16157600, 9305639, 9841871, 25241761, 17145710, 23331499]
TAOK2 (Serine/threonine-protein kinase TAO2) activates [this gene product] [ACSN, HPRD, InnateDB, Lit-BM-17, NCI-PID, SIGNOR, Wang, iPTMnet; PMID 11274345, 12738796, 18855897, 21614932, 10497253, 11279118, 25241761, 17396146, 9786855, 18988627, 23180781, 23331499]
GADD45A (Growth arrest and DNA damage-inducible protein GADD45 alpha) acts on [this gene product] [ACSN, Lit-BM-17, SPIKE; PMID 11274345, 12738796, 18855897, 21614932, 12052864, 25241761, 17145710]
GADD45B (Growth arrest and DNA damage-inducible protein GADD45 beta) activates [this gene product] [ACSN, NCI-PID, SPIKE, Wang; PMID 11274345, 12738796, 18855897, 21614932, 11175814, 12213961, 17145710]
GADD45G (Growth arrest and DNA damage-inducible protein GADD45 gamma) activates [this gene product] [ACSN, NCI-PID, SPIKE, Wang; PMID 11274345, 12738796, 18855897, 21614932, 11175814, 12213961, 17145710]
TAOK1 (Serine/threonine-protein kinase TAO1) activates [this gene product] [ACSN, NCI-PID, Wang; PMID 11274345, 12738796, 18855897, 21614932, 17396146, 9786855]
TAOK3 (Serine/threonine-protein kinase TAO3) activates [this gene product] [ACSN, KEGG, NCI-PID, Wang; PMID 11274345, 12738796, 18855897, 21614932, 17396146, 9786855]
[this gene product] ([this gene product]) activates [this gene product] [DIP, HINT, HPRD, IntAct, Lit-BM-17, PhosphoSite, SIGNOR, iPTMnet; PMID 19141286, 8622669, 8663074, 17854274, 10347227]
MAP3K1 (Mitogen-activated protein kinase kinase kinase 1) activates [this gene product] [NCI-PID, SIGNOR, Wang, dbPTM, iPTMnet; PMID 17143273, 9639556, 9712898, 16728640, 19369195]
PAK1 (Serine/threonine-protein kinase PAK 1) activates [this gene product] [NCI-PID, Wang; PMID 11304531, 11309380, 14970210, 15677464, 7592586]
RIPK1 (Receptor-interacting serine/threonine-protein kinase 1) activates [this gene product] [ACSN, Wang; PMID 11274345, 12655147, 12738796, 18855897, 21614932]
TAB1 (TGF-beta-activated kinase 1 and MAP3K7-binding protein 1) activates [this gene product] [ACSN, Wang; PMID 11274345, 12738796, 18855897, 20060931, 21614932]
TAB2 (TGF-beta-activated kinase 1 and MAP3K7-binding protein 2) activates [this gene product] [ACSN, Wang; PMID 11274345, 12738796, 18855897, 20060931, 21614932]
TNFRSF1A (Tumor necrosis factor receptor superfamily member 1A) activates [this gene product] [ACSN, Wang; PMID 11274345, 12655147, 12738796, 18855897, 21614932]
TRAF2 (TNF receptor-associated factor 2) activates [this gene product] [ACSN, Wang; PMID 11274345, 12655147, 12738796, 18855897, 21614932]
TRAF6 (TNF receptor-associated factor 6) activates [this gene product] [ACSN, HPRD, Wang; PMID 11274345, 12738796, 18855897, 21614932, 16313339]
MAP3K2 (Mitogen-activated protein kinase kinase kinase 2) activates [this gene product] [ACSN, Wang; PMID 11274345, 12738796, 18855897, 21614932]
MAP3K20 (Mitogen-activated protein kinase kinase kinase 20) activates [this gene product] [InnateDB, NCI-PID, SignaLink3, Wang; PMID 11836244, 11042189, 14697338, 23331499]
MAP3K3 (Mitogen-activated protein kinase kinase kinase 3) activates [this gene product] [ACSN, KEGG, Wang; PMID 11274345, 12738796, 18855897, 21614932]
MAPK12 (Mitogen-activated protein kinase 12) acts on [this gene product] [HINT, HPRD, PhosphoPoint; PMID 12761180, 32707033, 11062067]
PKN1 (Serine/threonine-protein kinase N1) activates [this gene product] [HPRD, NCI-PID, PhosphoPoint, SPIKE, Wang; PMID 12761180, 11238375, 17145710]
LRRK2 (Leucine-rich repeat serine/threonine-protein kinase 2) activates [this gene product] [HINT, SPIKE; PMID 19302196, 20067578]
MAP3K11 (Mitogen-activated protein kinase kinase kinase 11) activates [this gene product] [SignaLink3, Wang; PMID 23331499, 9003778]
ABL1 (Tyrosine-protein kinase ABL1) activates [this gene product] [SPIKE; PMID 17893873]
BRAF (Serine/threonine-protein kinase B-raf) activates [this gene product] [NCI-PID, Wang; PMID 16157584]
EIF2AK2 (Interferon-induced, double-stranded RNA-activated protein kinase) activates [this gene product] [SIGNOR; PMID 15229216]
MAP3K10 (Mitogen-activated protein kinase kinase kinase 10) activates [this gene product] [NCI-PID, Wang; PMID 9639556]
MAPK13 (Mitogen-activated protein kinase 13) acts on [this gene product] [HPRD, PhosphoPoint; PMID 9218798]
PPM1A (Protein phosphatase 1A) inhibits [this gene product] [DEPOD, InnateDB, KEGG, Wang; PMID 9707433]
PRKACA (cAMP-dependent protein kinase catalytic subunit alpha) activates [this gene product] [NCI-PID, Wang; PMID 21402774]
Signalling regulators without a cited paper, each activates [this gene product]: CALM1, CALM2, CALM3, CAMK2B, CXCL10, CXCL11, CXCL9, CXCR3, DAXX, FAS, FASLG, FPR1, GNA15, GNB1, GNGT1, IL6, IL6R, IL6ST, JAK1, LMO4, PF4, RAC1, RAC2, RAC3, TNF [Wang]; INSR, MAP3K9 [Cui2007, Wang]; MAP3K6, NR2C2 [KEGG, Wang]; MAP3K7+TAB1, MAP3K7+TAB2, MAP3K7+TAB2+TRAF6, RHOA [KEGG-MEDICUS]
Signalling regulators without a cited paper, each acts on [this gene product]: MAP3K8 [HPRD, PhosphoSite, iPTMnet, phosphoELM]
Signalling regulators without a cited paper, each inhibits [this gene product]: PEBP1 [Wang]
E2F4 (Transcription factor E2F4) regulates transcription of [this gene product] [HTRIdb; PMID 17531812]
FOSB+JUN complex induces transcription of [this gene product] [ExTRI, NTNU.Curated; PMID 16176868]
FOSB+JUNB complex induces transcription of [this gene product] [ExTRI, NTNU.Curated; PMID 16176868]
FOSB+JUND complex induces transcription of [this gene product] [ExTRI, NTNU.Curated; PMID 16176868]
FOSL1+JUN complex induces transcription of [this gene product] [ExTRI, NTNU.Curated; PMID 16176868]
FOSL1+JUNB complex induces transcription of [this gene product] [ExTRI, NTNU.Curated; PMID 16176868]
FOSL1+JUND complex induces transcription of [this gene product] [ExTRI, NTNU.Curated; PMID 16176868]
FOSL2+JUN complex induces transcription of [this gene product] [ExTRI, NTNU.Curated; PMID 16176868]
FOSL2+JUNB complex induces transcription of [this gene product] [ExTRI, NTNU.Curated; PMID 16176868]
FOSL2+JUND complex induces transcription of [this gene product] [ExTRI, NTNU.Curated; PMID 16176868]
FOS+JUN complex induces transcription of [this gene product] [ExTRI, NTNU.Curated; PMID 16176868]
FOS+JUNB complex induces transcription of [this gene product] [ExTRI, NTNU.Curated; PMID 16176868]
FOS+JUND complex induces transcription of [this gene product] [ExTRI, NTNU.Curated; PMID 16176868]
FOXP3 (Forkhead box protein P3) regulates transcription of [this gene product] [HTRIdb; PMID 20554955]
JUN complex induces transcription of [this gene product] [ExTRI, NTNU.Curated; PMID 16176868]
JUN (Transcription factor Jun) induces transcription of [this gene product] [NTNU.Curated; PMID 16176868]
JUNB complex induces transcription of [this gene product] [ExTRI, NTNU.Curated; PMID 16176868]
JUNB+JUND complex induces transcription of [this gene product] [ExTRI, NTNU.Curated; PMID 16176868]
JUND complex induces transcription of [this gene product] [ExTRI, NTNU.Curated; PMID 16176868]
JUN+JUNB complex induces transcription of [this gene product] [ExTRI, NTNU.Curated; PMID 16176868]
JUN+JUND complex induces transcription of [this gene product] [ExTRI, NTNU.Curated; PMID 16176868]
Transcription factors without a cited paper, each regulates transcription of [this gene product]: E2F1 [PAZAR, RegNetwork, TRED, DoRothEA confidence A]
hsa-miR-10a-5p targets the mRNA of [this gene product] [miRTarBase; PMID 33128541]
hsa-miR-625* targets the mRNA of [this gene product] [miRTarBase; PMID 27526785]
hsa-miR-643 targets the mRNA of [this gene product] [miRTarBase; PMID 34581623]
Small molecules without a cited paper, each acts on [this gene product]: 10288191, 11707110, 16222096, 216239, 44462760 [CancerDrugsDB]
Phosphorylation at Ser207 by MAP3K1 [NCI-PID, dbPTM; PMID 17143273, 9639556, 16728640, 19369195]; TAOK2 [NCI-PID, SIGNOR; PMID 11279118, 17396146, 9786855]; MAP3K5 [HPRD, PhosphoSite, Reactome, phosphoELM]; [this gene product] [HPRD, PhosphoSite, phosphoELM]; MAP3K8 [HPRD, PhosphoSite, phosphoELM]
Phosphorylation at Thr211 by MAP3K1 [NCI-PID, SIGNOR, dbPTM; PMID 17143273, 9639556, 9712898, 16728640]
Phosphorylation at Tyr219 by [this gene product] [PhosphoSite]
Binding partners, no direction known: MAP2K3 [Cui2007, HINT, IntAct, Lit-BM-17, Wang; PMID 32707033, 33961781, 25241761, 26186194]

Intercellular roles and location: intracellular, receptor
SIGNOR pathways: COVID-19 Causal Network; P38 Signaling; SAPK/JNK Signaling; SARS-CoV MAPK PERTURBATION; TGF-beta Signaling; Toll like receptors
NetPath pathways: Advanced glycation end-products (AGE/RAGE); B cell receptor (BCR); Interleukin-1 (IL-1); Interleukin-6 (IL-6); Leptin; Receptor activator of nuclear factor kappa-B ligand (RANKL); Thyroid-stimulating hormone (TSH); Transforming growth factor beta (TGF-beta) receptor; Tumor necrosis factor (TNF) alpha
SignaLink pathways: Receptor tyrosine kinase; TGF; Toll-like receptor

Target: MAP2K6
Identifier: P52564
Protein name: Dual specificity mitogen-activated protein kinase kinase 6